Relations of Homo sapiens FADS1 in PathBank, through Pathway Commons
Pathway Commons derived these pairs by rule from the database's reactions. Any PMIDs belong to those reactions, and may not test the pair.

FADS1 catalyses a step that precedes the step catalysed by CYP2U1; CYP4A11; CYP4F3; CYP4F8.